Organism: Escherichia coli O6:K15:H31 (strain 536 / UPEC)

Member: 3-ketoacyl-CoA thiolase, gene fadA (ECP_4058), UniProt Q0TAL1, EC 2.3.1.16
  an acyl-CoA + acetyl-CoA = a 3-oxoacyl-CoA + CoA [RHEA:21564]
  Location: Cytoplasm
  Function: Catalyzes the final step of fatty acid oxidation in which acetyl-CoA is released and the CoA ester of a fatty acid two carbons shorter is formed.
  Evidence for the pathway: by sequence model
Member: Fatty acid oxidation complex subunit alpha, gene fadB (ECP_4059), UniProt Q0TAL0, EC 4.2.1.17, 5.1.2.3, 5.3.3.8, 1.1.1.35
  a (3S)-3-hydroxyacyl-CoA + NAD(+) = a 3-oxoacyl-CoA + NADH + H(+) [RHEA:22432]
  a (3S)-3-hydroxyacyl-CoA = a (2E)-enoyl-CoA + H2O [RHEA:16105]
  a 4-saturated-(3S)-3-hydroxyacyl-CoA = a (3E)-enoyl-CoA + H2O [RHEA:20724]
  (3S)-3-hydroxybutanoyl-CoA = (3R)-3-hydroxybutanoyl-CoA [RHEA:21760]
  a (3Z)-enoyl-CoA = a 4-saturated (2E)-enoyl-CoA [RHEA:45900]
  a (3E)-enoyl-CoA = a 4-saturated (2E)-enoyl-CoA [RHEA:45228]
  Function: Involved in the aerobic and anaerobic degradation of long-chain fatty acids via beta-oxidation cycle. Catalyzes the formation of 3-oxoacyl-CoA from enoyl-CoA via L-3-hydroxyacyl-CoA. It can also use D-3-hydroxyacyl-CoA and cis-3-enoyl-CoA as substrate.
  Evidence for the pathway: by sequence model
Member: 3-ketoacyl-CoA thiolase, gene fadI (ECP_2380), UniProt Q0TFA5, EC 2.3.1.16
  an acyl-CoA + acetyl-CoA = a 3-oxoacyl-CoA + CoA [RHEA:21564]
  Location: Cytoplasm
  Function: Catalyzes the final step of fatty acid oxidation in which acetyl-CoA is released and the CoA ester of a fatty acid two carbons shorter is formed.
  Evidence for the pathway: by sequence model
Member: Fatty acid oxidation complex subunit alpha, gene fadJ (ECP_2379), UniProt Q0TFA6, EC 4.2.1.17, 5.1.2.3, 1.1.1.35
  a (3S)-3-hydroxyacyl-CoA = a (2E)-enoyl-CoA + H2O [RHEA:16105]
  a 4-saturated-(3S)-3-hydroxyacyl-CoA = a (3E)-enoyl-CoA + H2O [RHEA:20724]
  a (3S)-3-hydroxyacyl-CoA + NAD(+) = a 3-oxoacyl-CoA + NADH + H(+) [RHEA:22432]
  (3S)-3-hydroxybutanoyl-CoA = (3R)-3-hydroxybutanoyl-CoA [RHEA:21760]
  Location: Cytoplasm
  Evidence for the pathway: by sequence model

Pathway: fatty acid beta-oxidation (lipid metabolism) in Escherichia coli O6:K15:H31 (strain 536 / UPEC).
